Pathway: urea degradation
Organism: Acinetobacter baumannii (strain SDF)

Class: Nitrogen metabolism

Sub-pathway: CO(2) and NH(3) from urea (urease route)
Step 1 of 1: Urease subunit gamma, gene ureA (ABSDF2377), UniProt B0VSC2, EC 3.5.1.5
  urea + 2 H2O + H(+) = hydrogencarbonate + 2 NH4(+) [RHEA:20557]
  Location: Cytoplasm
  Evidence for the pathway: by sequence model
Step 1 of 1: Urease subunit beta, gene ureB (ABSDF2376), UniProt B0VSC1, EC 3.5.1.5
  urea + 2 H2O + H(+) = hydrogencarbonate + 2 NH4(+) [RHEA:20557]
  Location: Cytoplasm
  Evidence for the pathway: by sequence model
